CellML model, repository biosimulations/biosimulations-physiome: Mathematical Models of Ionic Transport in the Distal Tubule of the Rat

Publication: PMID 11457714

This CellML model is a description of Chang and Fujita's 2001 mathematical model of a Na-H exchanger in the distal tubule of the rat: it is one component of an overall model of acid/base transport in a distal tubule.
ABSTRACT: The purpose of this study is to develop a numerical model that simulates acid-base transport in rat distal tubule. We have previously reported a model that deals with transport of Na(+), K(+), Cl(-), and water in this nephron segment (Chang H and Fujita T. Am J Physiol Renal Physiol 276: F931-F951, 1999). In this study, we extend our previous model by incorporating buffer systems, new cell types, and new transport mechanisms. Specifically, the model incorporates bicarbonate, ammonium, and phosphate buffer systems; has cell types corresponding to intercalated cells; and includes the Na/H exchanger, H-ATPase, and anion exchanger. Incorporation of buffer systems has required the following modifications of model equations: new model equations are introduced to represent chemical equilibria of buffer partners [e.g., pH = pK(a) + log(10) (NH(3)/NH(4))], and the formulation of mass conservation is extended to take into account interconversion of buffer partners. Furthermore, finite rates of H(2)CO(3)-CO(2) interconversion are taken into account in modeling the bicarbonate buffer system. Owing to this treatment, the model can simulate the development of disequilibrium pH in the distal tubular fluid. For each new transporter, a state diagram has been constructed to simulate its transport kinetics. With appropriate assignment of maximal transport rates for individual transporters, the model predictions are in agreement with free-flow micropuncture experiments in terms of HCO reabsorption rate in the normal state as well as under the high bicarbonate load. Although the model cannot simulate all of the microperfusion experiments, especially those that showed a flow-dependent increase in HCO reabsorption, the model is consistent with those microperfusion experiments that showed HCO reabsorption rates similar to those in the free-flow micropuncture experiments. We conclude that it is possible to develop a numerical model of the rat distal tubule that simulates acid-base transport, as well as basic solute and water transport, on the basis of tubular geometry, physical principles, and transporter kinetics. Such a model would provide a useful means of integrating detailed kinetic properties of transporters and predicting macroscopic transport characteristics of this nephron segment under physiological and pathophysiological settings.
The original paper reference is cited below:
A numerical model of acid-base transport in rat distal tubule, Hangil Chang and Toshiro Fujita, 2001, American Journal of Physiology, 281, F222-F243. PubMed ID: 11457714.

Component E
  d(E)/dtime = k2 * ENa + k4 * EH + k6 * ENH4 - (k1 * Na * E + k3 * H * E + k5 * NH4 * E)
Component ENa
  d(ENa)/dtime = k1 * E * Na + k14 * ENa_ - (k2 * ENa + k13 * ENa)
Component EH
  d(EH)/dtime = k3 * H * E + k16 * EH_ - (k4 * EH + k15 * EH)
Component ENH4
  d(ENH4)/dtime = k5 * NH4 * E + k18 * ENH4_ - (k6 * ENH4 + k17 * ENH4)
Component E_
  d(E_)/dtime = k8 * ENa_ + k10 * EH_ + k12 * ENH4_ - (k7 * Na_ * E_ + k9 * H_ * E_ + k11 * NH4_ * E_)
Component ENa_
  d(ENa_)/dtime = k7 * E_ * Na_ + k13 * ENa - (k8 * ENa_ + k14 * ENa_)
Component EH_
  d(EH_)/dtime = k9 * H_ * E_ + k15 * EH - (k10 * EH_ + k16 * EH_)
Component ENH4_
  d(ENH4_)/dtime = k11 * NH4_ * E_ + k17 * ENH4 - (k12 * ENH4_ + k18 * ENH4_)
Component reaction_constants
  values: k1 = 1e+08 second order rate constant, k2 = 3.27e+06 first order rate constant, k3 = 1e+08 second order rate constant, k4 = 3.52 first order rate constant, k5 = 1e+08 second order rate constant, k6 = 713000 first order rate constant, k7 = 1e+08 second order rate constant, k8 = 3.27e+06 first order rate constant, k9 = 1e+08 second order rate constant, k10 = 3.52 first order rate constant, k11 = 1e+08 second order rate constant, k12 = 713000 first order rate constant, H = 1 millimolar, Na = 1 millimolar, NH4 = 1 millimolar, H_ = 1 millimolar, Na_ = 9.5 millimolar, NH4_ = 1.3 millimolar, KH = 1 micromolar
  W = H_ / (H_ + KH)
  k13 = 2.41 * W
  k14 = 2.41 * W
  k15 = 0.48 * W
  k16 = 0.48 * W
  k17 = 2.41 * W
  k18 = 2.41 * W